# Lin-7 homolog A (gene LIN7A, UniProt Q32LM6, BMDBP02106)

Organism: Bos taurus
Type: enzyme
General function: Involved in protein binding
Specific function: Plays a role in establishing and maintaining the asymmetric distribution of channels and receptors at the plasma membrane of polarized cells. Forms membrane-associated multiprotein complexes that may regulate delivery and recycling of proteins to the correct membrane domains. The tripartite complex composed of LIN7 (LIN7A, LIN7B or LIN7C), CASK and APBA1 may have the potential to couple synaptic vesicle exocytosis to cell adhesion in brain. Ensures the proper localization of GRIN2B (subunit 2B of the NMDA receptor) to neuronal postsynaptic density and may function in localizing synaptic vesicles at synapses where it is recruited by beta-catenin and cadherin. Required to localize Kir2 channels, GABA transporter (SLC6A12) and EGFR/ERBB1, ERBB2, ERBB3 and ERBB4 to the basolateral membrane of epithelial cells (By similarity).

## Associated metabolites
Gamma-Aminobutyric acid; N-Methyl-D-aspartic acid